One subsystem of OptFlux repository model iFap484, a genome-scale metabolic model of Faecalibacterium prausnitzii: 2 reactions and 1 gene.

- ATP_C10H16N5O13P3 [cytosol] + H2O_H2O [cytosol] + Folate_C19H19N7O6 [extraorganism] => ADP_C10H15N5O10P2 [cytosol] + H+ [cytosol] + Phosphate_H3O4P [cytosol] + Folate_C19H19N7O6 [cytosol]. Folate transport via ABC system (periplasm), encoded by FAEPRAA2165_02789.
- 2 NAD+_C21H27N7O14P2 + 5,6,7,8-Tetrahydrofolate_C19H23N7O6 <=> 2 H+ + 2 NADH_C21H29N7O14P2 + Folate_C19H19N7O6 in the cytosol. RHEA_31103, no gene assigned.

Subsystem: Folate Transporter